# MYCBP (MYC binding protein)

Organism: Homo sapiens
Source: CollecTRI2
Regulator class: transcription cofactor
Content: signed links from curated resources and from text mining of abstracts (ExTRI2); counts in brackets are statements of an increase or a decrease

Activated targets (8):
- BRCA1 (BRCA1 DNA repair associated): ExTRI2; PMID 30736840
- CDC25C (cell division cycle 25C): ExTRI2; PMID 30736840
- HBE1 (hemoglobin subunit epsilon 1): ExTRI2; PMID 10639579
- MYC (MYC proto-oncogene, bHLH transcription factor): ExTRI2 (14 up, 2 down); PMID 9797456, 20562918, 11483602, 30736840, 10639579, 12620400, 20008325, 12151104 and 3 more
- CDC20 (cell division cycle 20): ExTRI2; PMID 30736840
- BRCA2 (BRCA2 DNA repair associated): ExTRI2; PMID 30736840
- RAD51 (RAD51 recombinase): ExTRI2; PMID 30736840
- VIM (vimentin): ExTRI2; PMID 34895159

Targets with no sign in the literature, given a positive sign by the database's default rules (2):
- AKAP1 (A-kinase anchoring protein 1): ExTRI2; PMID 11483602
- RBMS1 (RNA binding motif single stranded interacting protein 1): ExTRI2; PMID 10639566
